MocR regulon
Mesorhizobium loti MAFF303099, RegPrecise 3

Biological process: Rhizopine catabolism
Effector: rhizopine
Regulator family: LacI
Regulator locus tag: mll4997
Regulog: MocR - Rhizobiales
Regulator type: Transcription factor
Size: 4 genes in 2 operons
Method: comparative genomics reconstruction; positions are relative to the first gene's start codon

Regulated operons:
- mocD-mocE-mocF. Site: AATGATAGAAACTATCTTT at -117 (score 5.4). Genes: mocD (mlr4998): putative hydrocarbon oxygenase MocD; mocE (mlr4999): putative Rieske-like ferredoxin MocE; mocF (mlr5000): putative ferredoxin reductase protein MocF.
- mocR. Site: AAAGATAGTTTCTATCATT at -67 (score 5.4). Genes: mocR (mll4997): Transcriptional regulator, LacI family.
